CHD1L accelated the progression of cutaneous squamous cell carcinoma via promoting PI3K/PD-L1 signaling pathway induced M2 polarization of TAMs
CHD1L accelated the progression of cutaneous squamous cell carcinoma via promoting PI3K/PD-L1 signaling pathway induced M2 polarization of TAMs. Mei Liu, et al. Sci Rep. 2024;14(NA). PMC11682224, F7

In the hypoxic environment of cutaneous squamous cell carcinoma, CHD1L can promote the secretion of PD-L1 by cancer cells, thus promoting the activation of the ERK/AKT/mTOR signaling pathway and M2 polarization in tumor-associated macrophages, inhibiting M1 polarization and leading to the proliferation, migration, invasion, and angiogenesis of cutaneous squamous cell carcinoma cells

Possible Homo sapiens genes, matched automatically to the figure's text: AKT1, AKT2, AKT3, PIK3CA, PIK3CB, PIK3CD, PIK3CG, PIK3R3, PIK3R4, PIK3R5, PIK3R6, PIK3R1, PIK3R2, CD274, SEMA6A, MAPK3, VEGFA, VEGFB, VEGFC, VEGFD, PGF, PTGS2, MMP1, MMP2, MMP3, MMP7, MMP8, MMP9, MMP10, MMP11, MMP12, MMP13, MMP14, MMP15, MMP16, MMP17, MMP19, MMP20, MMP21, MMP23B, MMP24, MMP25, MMP26, MMP27, MMP28
